Reaction class: C1c-C2y:C6a+*-*+C2x:C1a+C5a-C1a+C2x; C5a-C2x:O5a+S2a+*-*+*+C2x:C1c-C2y
KEGG reaction class RC02919 (atom-type changes at the reaction centre, the different atoms and the matched atoms)

Substrate-product pairs:
- Methylmalonyl-CoA / Tylactone

Reactions:
- 5 Methylmalonyl-CoA + 2 Malonyl-CoA + (2S)-Ethylmalonyl-CoA + 7 NADPH + 7 H+ <=> 8 CoA + Tylactone + 8 CO2 + 3 H2O + 7 NADP+ (R06448)

Pathways:
- Biosynthesis of 12-, 14- and 16-membered macrolides (rn00522)
- Metabolic pathways (rn01100)
- Biosynthesis of secondary metabolites (rn01110)

Orthologs:
- tylactone synthase 1 (K15988)
- tylactone synthase 2 (K24555)
- tylactone synthase 3 (K24556)
- tylactone synthase 4 (K24557)
- tylactone synthase 5 (K24558)
